Transport of unknown mechanism in an organism that the file does not name
Subsystem of Published model iPP668, a genome-scale metabolic model of an organism that the file does not name. It holds 1 reaction.
The model file names no subsystems; reactions are grouped by the subsystem or pathway that their identifiers have in BiGG, VMH, KEGG or MetaCyc, so a group may be only a fragment of its pathway.

- 4abz [cytoplasm] <=> 4abz [extracellular]. 4 Aminobenzoate mitochondrial transport via diffusion, no gene assigned.